Curated chemical-gene interactions, Comparative Toxicogenomics Database
Organism: Homo sapiens

The compound results in increased expression of protein:
- CCL5, CSF2 (PMID 11306435)

Interactions in context:
- the compound results in increased localization of and results in increased activity of NFKB1 protein (PMID 11306435)
- the compound results in increased localization of and results in increased activity of RELA protein (PMID 11306435)

Effects on cell and tissue processes:
- [Hydroxychloroquine affects acetate metabolic process] which results in decreased abundance of the compound, in Retinal Pigment Epithelium, Cell Line (PMID 32721430)

Compound: ethyl acetate (MeSH C007650)
